MNXR148331: beta-Lactamhydrolase

Reaction: beta-Lactam + H2O = Substituted beta-amino acid
Not balanced or not checked.
Compounds:
- beta-Lactam (MNXM726583; seedM:cpd11962)
- H2O (WATER; mnx:WATER), H2O, charge 0, SMILES [H]O[H]
- Substituted beta-amino acid (MNXM740675; seedM:cpd12395)
EC numbers: 3.5.2.6 (beta-lactamase)

The same reaction in each source database:
- ModelSEED rxn06469 (beta-Lactamhydrolase; R03743): H2O + beta-Lactam = Substituted beta-amino acid
